Peptidoglycan recycling in Bacillus cereus (strain B4264)

Class: Cell wall biogenesis

Member: Anhydro-N-acetylmuramic acid kinase, gene anmK (BCB4264_A2420), UniProt B7H7M2, EC 2.7.1.170
  1,6-anhydro-N-acetyl-beta-muramate + ATP + H2O = N-acetyl-D-muramate 6-phosphate + ADP + H(+) [RHEA:24952]
  Evidence for the pathway: by sequence model
